SKP2 (S-phase kinase-associated protein 2 (p45))
Signalling relations curated in SPIKE. Organism: Homo sapiens.

- Member of: SCF-SKP2 (complex)
- Upstream: FOXM1 activates (+) SKP2 by transcription regulation [Liu 2006, PMID 16585184] [Wang 2005, PMID 16314512]
- Downstream: SKP2 activates (+) Foxos by ubiquitination, acting on FOXO1 [van der Horst 2007, PMID 17522590]
- Downstream: SKP2 inhibits (-) FOXO1 by ubiquitination [Huang 2007, PMID 17646672]
- Interacts with: ATOH1 [PMID 17658230]; SLC25A15 [PMID 11931757]; UXT (IP) [PMID 16189514]; MYC (Y2H) [PMID 16376880, 17145710]; DUSP1 (Y2H) [PMID 16286470, 17145710]; CDH1 (IP) [PMID 18239684]; CDKN1B (IP) [PMID 16189514]; SPDYA (IP) [PMID 19622356]; FZR1 (IP) [PMID 16189514]; CDKN1A (IP) [PMID 16376880]; CDK2 (IP) [PMID 16189514]; RBX1 (IP) [PMID 18239684]; TCF3 [PMID 14592976]; CKS1B (IP) [PMID 12813041, 16189514]; CUL1 (IP) [PMID 16189514]; CDC34 (IP) [PMID 16189514]; ORC1 (IP) [PMID 16189514]; CDT1 (Y2H) [PMID 17145710]; MYBL2 (IP) [PMID 16189514]; SKP1 (IP) [PMID 11099048, 16189514]